Regulon: QorR regulon
Organism: Streptomyces griseus subsp. griseus NBRC 13350
Source: RegPrecise 3
Regulator type: Transcription factor
Regulation mode: repressor
Size: 3 genes in 2 operons
Method: comparative genomics reconstruction; positions are relative to the first gene's start codon
Biological process: Energy metabolism
Regulator family: HxlR
Regulator locus tag: SGR_2931
Regulog: QorR - Streptomycetaceae

Regulated operons:
Operon qorR
  Site: GCGCTAACTATGGGAAAGTAC at -44 (score 5.8)
  qorR (SGR_2931): Redox-sensing transcriptional regulator QorR, HxlR family
Operon qorD-qorB
  Site: GTACTTTCCCATAGTTAGCGC at -103 (score 5.8)
  qorD (SGR_2932): NADPH:quinone oxidoreductase 2, possible protective/detoxification role
  qorB (SGR_2933): Quinone oxidoreductase 2, NAD(P)H dependent (EC 1.6.5.2)
